ADP-L-glycero-beta-D-manno-heptose biosynthesis in Aliivibrio salmonicida (strain LFI1238) (Vibrio salmonicida (strain LFI1238))

Class: Nucleotide-sugar biosynthesis

Sub-pathway: ADP-L-glycero-beta-D-manno-heptose from D-glycero-beta-D-manno-heptose 7-phosphate
Step 1 of 4: Bifunctional protein HldE, gene hldE (VSAL_I2676), UniProt B6ELZ7, EC 2.7.1.167, 2.7.7.70
  D-glycero-beta-D-manno-heptose 7-phosphate + ATP = D-glycero-beta-D-manno-heptose 1,7-bisphosphate + ADP + H(+) [RHEA:27473]
  D-glycero-beta-D-manno-heptose 1-phosphate + ATP + H(+) = ADP-D-glycero-beta-D-manno-heptose + diphosphate [RHEA:27465]
  Evidence for the pathway: by sequence model
Step 3 of 4: Bifunctional protein HldE, gene hldE (VSAL_I2676), UniProt B6ELZ7, EC 2.7.1.167, 2.7.7.70
  D-glycero-beta-D-manno-heptose 7-phosphate + ATP = D-glycero-beta-D-manno-heptose 1,7-bisphosphate + ADP + H(+) [RHEA:27473]
  D-glycero-beta-D-manno-heptose 1-phosphate + ATP + H(+) = ADP-D-glycero-beta-D-manno-heptose + diphosphate [RHEA:27465]
  Function: Catalyzes the phosphorylation of D-glycero-D-manno-heptose 7-phosphate at the C-1 position to selectively form D-glycero-beta-D-manno-heptose-1,7-bisphosphate.
  Function: Catalyzes the ADP transfer from ATP to D-glycero-beta-D-manno-heptose 1-phosphate, yielding ADP-D-glycero-beta-D-manno-heptose.
  Evidence for the pathway: by sequence model
